PYY (Homo sapiens): relations recorded in Comparative Toxicogenomics Database
Gene-to-gene relations here were derived automatically, often by joining two papers through a shared chemical. They need not mean that one gene acts on the other.

PYY has its expression controlled by NOG [PMID 27188386].
PYY has its state changed by ACHE [PMID 15998659, 23688862]; AKT1 [PMID 15998659, 32045588]; ANGPTL4 [PMID 15998659, 28842503]; APOA5 [PMID 15998659, 24097064]; APOC3 [PMID 15998659, 24097064]; CETP [PMID 15998659, 17931083, 25914138]; DGAT2 [PMID 15998659, 25164810, 25745068]; FADS2 [PMID 11916926, 15998659]; FASN [PMID 15998659, 18482975, 26670611]; INS [PMID 15998659]; IRS1 [PMID 10591678, 15998659]; LPL [PMID 15998659, 18698144, 22662114]; MET [PMID 15998659, 32045588]; MIR125A [PMID 15998659, 33952798]; NR1I2 [PMID 15998659, 22790967]; NR5A2 [PMID 15998659, 29515023]; PCYT1A [PMID 15998659, 18930839]; PEBP1 [PMID 15998659, 26670611]; PKM [PMID 15998659, 18482975]; PLPP6 [PMID 15998659, 18930839]; PML [PMID 15998659, 32929351]; PON1 [PMID 14996478, 15998659]; PPARA [PMID 15998659, 20404010]; PRKAA2 [PMID 15998659, 18482975]; SIRT1 [PMID 15998659, 18482975].
PYY has its state changed by SLC27A5 [PMID 15998659, 22531947]; TRIB1 [PMID 15998659, 24097064].
PYY is affected by 5-aza-2'-deoxycytidine [PMID 23300844]; Arsenic [PMID 25304211]; Diallyl sulfide [PMID 36758788]; N(alpha)-methyl-L-tryptophan [PMID 31054353]; Resveratrol [PMID 23557933]; Sodium oleate [PMID 17138722]; aflatoxin B1 [PMID 30157460]; benzo[a]pyrene [PMID 27901495]; benzo[e]pyrene [PMID 30157460]; cadmium dichloride [PMID 26472689]; cisplatin [PMID 23300844]; dexloxiglumide [PMID 17138722]; diallyl disulfide [PMID 36758788]; disodium selenite [PMID 18175754]; dorsomorphin [PMID 27188386]; endocannabinoid [PMID 30102254]; entinostat [PMID 26272509, 27188386]; ibuprofen [PMID 17070997]; methapyrilene [PMID 30157460]; orlistat [PMID 15998659, 17138722, 18647814]; raloxifene hydrochloride [PMID 16202921]; sodium arsenite [PMID 28589171]; triglyceride [PMID 15998659].
PYY is in a complex with NPY1R.